D-glucose-1-phosphate:D-glucose-1-phosphate 6-phosphotransferase
KEGG reaction R00960

[Equation]
2 D-Glucose 1-phosphate <=> alpha-D-Glucose 1,6-bisphosphate + D-Glucose

[Compounds]
D-Glucose (C00031, C6H12O6)
D-Glucose 1-phosphate (C00103, C6H13O9P)
alpha-D-Glucose 1,6-bisphosphate (C01231, C6H14O12P2)

[Substrate-product pairs]
D-Glucose 1-phosphate / alpha-D-Glucose 1,6-bisphosphate (RC00017)
D-Glucose / D-Glucose 1-phosphate (RC00078)

[Pathways]
Starch and sucrose metabolism (map00500)
Metabolic pathways (map01100)

[Enzymes]
glucose-1-phosphate phosphodismutase (EC 2.7.1.41)

[Cross-references]
RHEA: 16400
